Text mining of the figure suggests these Homo sapiens genes: CDCA4, E2F1, SMAD1, SMAD5, BMPR1A, PDCD4, MTOR, KEAP1, HDAC1, STAT3, BTG2

Caption: This is an original image created with Figdraw. (1) Left side of the intracellular process diagram. (2) Intermediate regulatory pathway and cell type diagram. The EVs in the follicular fluid of PCOS patients are rich in S100-A9, which significantly exacerbates inflammation and disrupts steroidogenesis by activating the NF-κB signaling pathway, playing a vital role in regulating ovarian granulosa cell function. MiRNA is differentially expressed in the EVs of follicular fluid from PCOS patients and inhibits ovarian granulosa cell proliferation and induces ovarian granulosa cell senescence by blocking the Rb/E2F1 signaling pathway mediated by CDCA4. MiRNA from follicular fluid EVs in PCOS targets the recombinat BMPR1A and blocks the Smad1/5/8 signaling pathway, promoting apoptosis of ovarian granulosa cells. EVs derived from MSCs, promote cell proliferation and inhibit apoptosis in cumulus cells by targeting the programmed cell death effector PDCD4 in the PCOS. In the PCOS rat model induced by dehydroepiandrosterone, EVs from AMSC and their derived EVs can be partially mediated by miR-21-5P, regulating liver glucose homeostasis by targeting BTG2, significantly alleviating multiple phenotypes of PCOS rats, including metabolic abnormalities, polycystic ovaries, and infertility. EVs promote the proliferation, migration, and invasion of ESCs, inhibit ESCs apoptosis, and enhance the progression of endometriosis and angiogenesis by regulating the HDAC1 axis and activating the STAT3-mediated inflammation. EVs derived from HUCMSCs carry miR-126-3p, which targets the upregulation of the PI3K/AKT/mTOR pathway to promote angiogenesis in POF and reduce apoptosis in primary rat OGCs. EVs extracted from follicular fluid activated AKT by miR-18b-5p, opened PI3K signaling pathway, and promoted steroid synthesis. Nrf2mRNA plays a key role in mediated ovarian angiogenesis by downregulating Keap1. MiR-146b-5p can reduce the invasiveness of trophoblasts by acting on MMP-6, leading to the development of RM. (3) Right side exosome contents and reproductive process diagram. Sperm extracellular vesicles (EVs) primarily originate from the testis, epididymis, and prostate, and are accordingly classified as testicular vesicles, epididymal vesicles, and prostatic vesicles. As multifunctional nanocarriers, they transport proteins, nucleic acids (such as DNA, mRNA, miRNA, lncRNA), lipids (cer, SM, Chol, PS), and metabolites derived from parental cells. They play essential roles in regulating sperm maturation, motility, capacitation, and the acrosome reaction, thereby facilitating sperm-egg binding, improving fertilization rates, and supporting the formation of healthy embryos
Paper: Extracellular vesicles in reproductive medicine: from “animal-led” to “plant-enabled”. Keying Pan, et al. Front Cell Dev Biol. 2025 Nov 21;13(NA). PMC12678381, F1
Pathway figure: This is an original image created with Figdraw
